Tifa: innate immunity interactions
Curated in InnateDB. Organism: Mus musculus.

Complex of 3 interactors (physical association). coimmunoprecipitation, pre-B lymphocyte, PMID 12566447
Irak1 physically interacts with Tifa (physical interaction). gst pull down, kidney cell line, PMID 12566447; anti tag coimmunoprecipitation, fibroblast, PMID 12566447
Tifa physically interacts with Tifa (physical interaction). gst pull down, kidney cell line, PMID 12566447
Tifa physically interacts with Traf6 (physical interaction). gst pull down, kidney cell line, PMID 12566447; anti tag coimmunoprecipitation, fibroblast, PMID 12566447; two hybrid, PMID 12566447